Reaction: ADP + H2O <-> Diphosphate + Adenosine (SABIO-RK)

Boophilus microplus: 5'-nucleotidase (EC 3.1.3.5), P52307. Source: Purification and properties of a novel nucleotide-hydrolysing enzyme (5'-nucleotidase) from Boophilus microplus (PMID 2539105).
  H2O + ADP => Adenosine + Diphosphate; rate law Michaelis-Menten; pH 7.5, 25 °C; Km(ADP) 9e-08 M, Vmax 3.333e-05 mol s^-1 g^-1, concentration(ADP) 0 to 5e-05 M